MNXR206289: reaction in the MetaNetX namespace

Reaction: PMF [side 1] + 4-methylphenol [side 1] = PMF [side 2] + 4-methylphenol [side 2]
Mass and charge balanced. Transport between compartments.
Compounds:
- PMF (MNXM01; mnx:PMF), H, charge 1, SMILES [H+]
- 4-methylphenol (MNXM828; chebi:17847), C7H8O, charge 0, SMILES CC1=CC=C(O)C=C1

The same reaction in each source database:
- VMH PCRESOLt2r: h [extracellular] + p-Cresol [extracellular] => h [cytosol] + p-Cresol [cytosol]
- VMH PCRESOLt2rpp: h [periplasm] + p-Cresol [periplasm] => h [cytosol] + p-Cresol [cytosol]
